A pathway in Mus musculus.

Interactions:
- aflatoxin B1 => Aflatoxin Q1 (catalysed by CYP3A4)
- aflatoxin B1 => Aflatoxin M1 (catalysed by Cyp1a2)
- aflatoxin B1 => Aflatoxin-endo-B1-8,9-epoxide (catalysed by Cyp1a2)
- aflatoxin B1 => Aflatoxin B1 exo-8,9-epoxide (catalysed by Cyp1a2:CYP2A13:CYP3A4 complex; PMID 16815959, 16385575)
- Aflatoxin M1 => Aflatoxin M1 epoxide (catalysed by CYP2A13; PMID 16815959, 16385575)
- Aflatoxin B1 exo-8,9-epoxide => Aflatoxin B1 exo-8,9-epoxide-GSH (catalysed by Gstt1:Gstm1 complex)
- Aflatoxin B1 exo-8,9-epoxide => DNA adducts (dashed line)
- Aflatoxin B1 exo-8,9-epoxide => Aflatoxin B1 8,9-dihydrodiol (catalysed by Ephx1)
- Aflatoxin B1 8,9-dihydrodiol <=> Aflatoxin B1 dialdehyde
- Aflatoxin B1 dialdehyde => Aflatoxin B1 C8-monoaldehyde (catalysed by Akr7a5:AKR7A3 complex)
- Aflatoxin B1 dialdehyde => Aflatoxin B1 C6-monoaldehyde (catalysed by Akr7a5:AKR7A3 complex)
- Aflatoxin B1 C8-monoaldehyde => Aflatoxin B1 C8-monoalcohol
- Aflatoxin B1 C8-monoalcohol => Aflatoxin B1-6,8-dialcohol
- Aflatoxin B1 C6-monoaldehyde => Aflatoxin B1 C6-monoalcohol
- Aflatoxin B1 C6-monoalcohol => Aflatoxin B1-6,8-dialcohol

Genes and proteins (5): Akr7a5, Cyp1a2, Gstt1, Gstm1, Ephx1

Metabolites: Aflatoxin B1 C8-monoalcohol, Aflatoxin-endo-B1-8,9-epoxide, Aflatoxin B1 exo-8,9-epoxide-GSH, Aflatoxin B1-6,8-dialcohol, Aflatoxin B1 8,9-dihydrodiol, Aflatoxin B1 dialdehyde, aflatoxin B1, Aflatoxin B1 exo-8,9-epoxide, Aflatoxin M1, Aflatoxin B1 C8-monoaldehyde, Aflatoxin M1 epoxide, Aflatoxin B1 C6-monoalcohol, Aflatoxin Q1, Aflatoxin B1 C6-monoaldehyde

Pathway name: Aflatoxin B1 metabolism
Organism: Mus musculus. WikiPathways WP1262.
This pathway was inferred from Homo sapiens pathway WP699(r30253)] with a 50% conversion rate.
Classified as: aflatoxin metabolic pathway

Aflatoxins are naturally occurring mycotoxins that are produced by many species of Aspergillus, a fungus, most notably Aspergillus flavus and Aspergillus parasiticus. After entering the body, aflatoxins are metabolized by the liver to a reactive intermediate, aflatoxin M 1 , an epoxide. Aflatoxin B1 is considered the most toxic and is produced by both Aspergillus flavus and Aspergillus parasiticus.

Source: Wikipedia

Diagram labels: nonenzymatic; nonenzymatic (pH-dependent)
References:
- Zhu LR et al. (2006) CYP2A13 in human respiratory tissues and lung cancers: an immunohistochemical study with a new peptide-specific antibody. Drug Metab Dispos. PMID 16815959
- Kensler TW et al. (2003) Translational strategies for cancer prevention in liver. Nat Rev Cancer. PMID 12724730
- Stewart RK et al. (1999) Glutathione S-transferase-catalyzed conjugation of bioactivated aflatoxin B(1) in human lung: differential cellular distribution and lack of significance of the GSTM1 genetic polymorphism. Carcinogenesis. PMID 10506113
- Guengerich FP et al. (2001) Reduction of aflatoxin B1 dialdehyde by rat and human aldo-keto reductases. Chem Res Toxicol. PMID 11409944
- He XY et al. (2006) Efficient activation of aflatoxin B1 by cytochrome P450 2A13, an enzyme predominantly expressed in human respiratory tract. Int J Cancer. PMID 16385575
- Guengerich FP et al. (2002) Reaction of aflatoxin B(1) oxidation products with lysine. Chem Res Toxicol. PMID 12067245
- Guengerich FP (2006) Cytochrome P450s and other enzymes in drug metabolism and toxicity. AAPS J. PMID 16584116
- Barski OA et al. (2008) The aldo-keto reductase superfamily and its role in drug metabolism and detoxification. Drug Metab Rev. PMID 18949601
- Jin Y et al. (2007) Aldo-keto reductases and bioactivation/detoxication. Annu Rev Pharmacol Toxicol. PMID 16970545
- Tiemersma EW et al. (2001) Role of genetic polymorphism of glutathione-S-transferase T1 and microsomal epoxide hydrolase in aflatoxin-associated hepatocellular carcinoma. Cancer Epidemiol Biomarkers Prev. PMID 11440964